[NiFe] hydrogenase maturation in Escherichia coli O6:H1 (strain CFT073 / ATCC 700928 / UPEC)

Class: Protein modification

Member: Hydrogenase maturation factor HybG, gene hybG (c3727), UniProt P0AAM8
  Function: Involved in the maturation of [NiFe] hydrogenases. Involved in the biosynthesis of the Fe(CN)(2)CO cofactor. HybG delivers iron-bound CO(2) to HypD where reduction to CO probably occurs. In complex with HypD, accepts the cyanide ligand generated by HypF and HypE, and also coordinates the carbon monoxide ligand.
  Evidence for the pathway: by similarity
Member: Hydrogenase maturation factor HypC, gene hypC (c3288), UniProt P0AAM4
  Function: Involved in the maturation of [NiFe] hydrogenases. Involved in the biosynthesis of the Fe(CN)(2)CO cofactor. HypC delivers iron-bound CO(2) to HypD where reduction to CO probably occurs. In complex with HypD, accepts the cyanide ligand generated by HypF and HypE, and also coordinates the carbon monoxide ligand.
  Evidence for the pathway: by similarity
